Metabolic pathway modeled using ordinary differential equations in Copasi
Reduction of Off-Flavor Generation in Soybean Homogenates: A Mathematical Model. Nathan Mellor, et al. J Food Sci. 2010 Sep;75(7):R131-R138. PMC2992688, Figure 1
